MNXR155370: De-lactonization of cerivastatin-M22 to cerivastatin-M1 in hepatocytes

Reaction: S-adenosyl-L-homocysteine + H(+) + Cerivastatin-M22 + H2O = S-adenosyl-L-methionine + Cerivastatin-M1
Mass and charge balanced.
Compounds:
- S-adenosyl-L-homocysteine (MNXM1102167; chebi:57856), C14H20N6O5S, charge 0, SMILES NC1=NC=NC2=C1N=CN2[C@@H]1O[C@H](CSCC[C@H]([NH3+])C(=O)[O-])[C@@H](O)[C@H]1O
- H(+) (MNXM1; mnx:PROTON), H, charge 1, SMILES [H+]
- Cerivastatin-M22 (MNXM744667; biggM:crvsm22), C25H29FNNaO4, charge 0, SMILES CC(C)C1=NC(C(C)C)=C(/C=C/C2CC(O[Na])CC(=O)O2)C(C2=CC=C(F)C=C2)=C1CO
- H2O (WATER; mnx:WATER), H2O, charge 0, SMILES [H]O[H]
- S-adenosyl-L-methionine (MNXM1363767; chebi:59789), C15H23N6O5S, charge 1, SMILES C[S+](CC[C@H]([NH3+])C(=O)[O-])C[C@H]1O[C@@H](N2C=NC3=C2N=CN=C3N)[C@H](O)[C@@H]1O
- Cerivastatin-M1 (MNXM744666; biggM:crvsm1), C24H29FNNaO5, charge 0, SMILES CC(C)C1=NC(C(C)C)=C(/C=C/C(O)CC(O)C(=O)O[Na])C(C2=CC=C(F)C=C2)=C1CO

The same reaction in each source database:
- BiGG CRVSM1SPhc (De-lactonization of cerivastatin-M22 to cerivastatin-M1 in hepatocytes): S-Adenosyl-L-methionine + Cerivastatin-M1 = S-Adenosyl-L-homocysteine + H+ + H2O H2O + Cerivastatin-M22
